Relations of Homo sapiens TCF7L1 in INOH, through Pathway Commons
Pathway Commons derived these pairs by rule from the database's reactions. Any PMIDs belong to those reactions, and may not test the pair. Where INOH names a whole class, such as kinases, every member is listed, tested or not.

TCF7L1 has its state changed by SFN [PMID 15066285, 15473860]; YWHAB [PMID 15066285, 15473860]; YWHAE [PMID 15066285, 15473860]; YWHAG [PMID 15066285, 15473860]; YWHAH [PMID 15066285, 15473860]; YWHAQ [PMID 15066285, 15473860]; YWHAZ [PMID 15066285, 15473860].
TCF7L1 has its transport controlled by SFN [PMID 15066285, 15473860]; YWHAB [PMID 15066285, 15473860]; YWHAE [PMID 15066285, 15473860]; YWHAG [PMID 15066285, 15473860]; YWHAH [PMID 15066285, 15473860]; YWHAQ [PMID 15066285, 15473860]; YWHAZ [PMID 15066285, 15473860].